Relations of Homo sapiens N-[(R)-4-phosphonatopantothenoyl]-L-cysteinate(3-) in Recon X, through Pathway Commons
Pathway Commons derived these pairs by rule from the database's reactions. Any PMIDs belong to those reactions, and may not test the pair.

N-[(R)-4-phosphonatopantothenoyl]-L-cysteinate(3-) is produced from (R)-4'-phosphonatopantothenate(3-) [PMID 11923312, 12906824, 15893380]; CTP(4-) [PMID 11923312, 12906824, 15893380]; L-cysteine [PMID 11923312, 12906824, 15893380]; N-[(R)-pantothenoyl]-L-cysteinate [PMID 10625688, 13630913, 15105273, 15659606, 16040613]; pantetheine 4'-phosphate(2-) [PMID 4459135, 6061681, 11923312, 13630913, 15893380].
N-[(R)-4-phosphonatopantothenoyl]-L-cysteinate(3-) is used to produce ATP(4-) [PMID 10625688, 13630913, 15105273, 15659606, 16040613]; N-[(R)-pantothenoyl]-L-cysteinate [PMID 10625688, 13630913, 15105273, 15659606, 16040613]; pantetheine 4'-phosphate(2-) [PMID 4459135, 6061681, 11923312, 13630913, 15893380].
N-[(R)-4-phosphonatopantothenoyl]-L-cysteinate(3-) reacts with ADP [PMID 10625688, 13630913, 15105273, 15659606, 16040613].